A drug

[Properties]
  Type: Monoclonal antibody

[Efficacy]
  Immunosuppressant, Anti-CD40 antibody

[Targets]
  TNFRSF5 (CD40)

[Pathways of the targets]
  Cytokine-cytokine receptor interaction (hsa04060)
  Cell adhesion molecule (CAM) interaction (hsa04514)
  Toll-like receptor signaling pathway (hsa04620)
  Allograft rejection (hsa05330)

This drug is Teneliximab (USAN/INN).
KEGG drug D06071

[Classification]
  Target-based classification of drugs > Cytokines and receptors > Cytokine receptors > Tumor necrosis factor receptors > TNFRSF5 (CD40)

[Comment]
  Treatment of auto-immune diseases and prevention of organ transplant rejection

[Cross-references]
  CAS: 299423-37-3
  PubChem: 47207729
